SiNPs on miRNA-pathway signal-net in C
PMC7399461
